L-valine biosynthesis in Thermoanaerobacter pseudethanolicus (strain ATCC 33223 / 39E) (Clostridium thermohydrosulfuricum)

Class: Amino-acid biosynthesis

Sub-pathway: L-valine from pyruvate
Step 2 of 4: Ketol-acid reductoisomerase (NADP(+)), gene ilvC (Teth39_0014), UniProt B0KAH3, EC 1.1.1.86
  (2R)-2,3-dihydroxy-3-methylbutanoate + NADP(+) = (2S)-2-acetolactate + NADPH + H(+) [RHEA:22068]
  (2R,3R)-2,3-dihydroxy-3-methylpentanoate + NADP(+) = (S)-2-ethyl-2-hydroxy-3-oxobutanoate + NADPH + H(+) [RHEA:13493]
  Cofactors: Mg(2+)
  Function: Involved in the biosynthesis of branched-chain amino acids (BCAA). Catalyzes an alkyl-migration followed by a ketol-acid reduction of (S)-2-acetolactate (S2AL) to yield (R)-2,3-dihydroxy-isovalerate. In the isomerase reaction, S2AL is rearranged via a Mg-dependent methyl migration to produce 3-hydroxy-3-methyl-2-ketobutyrate (HMKB). In the reductase reaction, this 2-ketoacid undergoes a metal-dependent reduction by NADPH to yield (R)-2,3-dihydroxy-isovalerate.
  Evidence for the pathway: by sequence model
